EC 5.5.1.2: 3-carboxy-cis,cis-muconate cycloisomerase

Reaction catalysed:
- 2-(carboxymethyl)-5-oxo-2,5-dihydro-2-furoate = 3-carboxy-cis,cis-muconate + H(+)
Other names: 3-carboxymuconate lactonizing enzyme; beta-carboxymuconate lactonizing enzyme; CMLE
Class: Isomerases (EC 5.-.-.-) > Intramolecular lyases (EC 5.5.-.-) > Intramolecular lyases (EC 5.5.1.-)
Rhea reactions: 2-(carboxymethyl)-5-oxo-2,5-dihydro-2-furoate = 3-carboxy-cis,cis-muconate + H(+) (RHEA:23656)
Pathways recorded on its proteins:
- Aromatic compound metabolism; beta-ketoadipate pathway; 5-oxo-4,5-dihydro-2-furylacetate from 3-carboxy-cis,cis-muconate (4)

Swiss-Prot proteins (5 in 5 organisms):
- Acinetobacter baylyi (strain ATCC 33305 / BD413 / ADP1): pcaB (Q59092)
- Bradyrhizobium diazoefficiens (strain JCM 10833 / BCRC 13528 / IAM 13628 / NBRC 14792 / USDA 110): pcaB (O31385)
- Pseudomonas aeruginosa (strain ATCC 15692 / DSM 22644 / CIP 104116 / JCM 14847 / LMG 12228 / 1C / PRS 101 / PAO1): pcaB (Q9I6Q8)
- Pseudomonas putida (Arthrobacter siderocapsulatus): pcaB (P32427)
- Rhodococcus jostii (strain RHA1): pcaB (C0HMM6)
